Curated chemical-gene interactions, Comparative Toxicogenomics Database (part 2 of 2)
Organism: Homo sapiens

- the compound inhibits the reaction [TNF protein results in increased abundance of Superoxides] (PMID 19608869, 21211511)
- the compound inhibits the reaction [Ursodeoxycholic Acid results in increased expression of TNFRSF10B] (PMID 21362627)
- the compound promotes the reaction [NCX 4040 results in increased oxidation of TXN1 protein] (PMID 18922898)
- the compound inhibits the reaction [2,4,5,2',4',5'-hexachlorobiphenyl results in increased expression of VCAM1 protein] (PMID 19632255)
- the compound inhibits the reaction [Oxygen deficiency results in increased expression of VEGFA mRNA] (PMID 23144690)

Effects on cell and tissue processes:
- the compound inhibits the reaction [tetrabromobisphenol A results in increased activation of protein kinase B activity], in MCF-7 Cells (PMID 30766661)
- the compound inhibits the reaction [THPO protein results in increased activation of protein kinase B activity], in Erythroblasts, Cell Line, Tumor (PMID 20523355)
- the compound inhibits the reaction [[[Docetaxel results in increased abundance of Reactive Oxygen Species] which results in increased activity of CASP3 protein] which results in increased apoptotic process], in HL-60 Cells (PMID 15331178)
- the compound inhibits the reaction [[[Docetaxel results in increased abundance of Reactive Oxygen Species] which results in increased activity of CASP3 protein] which results in increased apoptotic process], in K562 Cells (PMID 15331178)
- the compound inhibits the reaction [ganoderic acid analog results in increased apoptotic process], in HeLa Cells (PMID 26282491)
- the compound inhibits the reaction [ganoderic acid T analog results in increased apoptotic process], in HeLa Cells (PMID 26282491)
- the compound inhibits the reaction [ganoderic acid T results in increased apoptotic process], in HeLa Cells (PMID 26282491)
- the compound inhibits the reaction [Homocysteine results in increased apoptotic process], in Umbilical Veins, Endothelial Cells (PMID 19767766)
- the compound inhibits the reaction [nickel nitrate results in increased apoptotic process], in Neutrophils (PMID 23097079)
- the compound inhibits the reaction [Oxygen deficiency results in increased apoptotic process], in Human Umbilical Vein Endothelial Cells (PMID 26906511)
- the compound inhibits the reaction [Patulin results in increased apoptotic process], in HEK293 Cells (PMID 33577942)
- the compound inhibits the reaction [Ursodeoxycholic Acid results in increased apoptotic process], in Stomach, Cell Line, Tumor (PMID 21362627)
- the compound inhibits the reaction [[Patulin results in increased ATP metabolic process] which results in increased abundance of Adenosine Triphosphate], in HEK293 Cells (PMID 33577942)
- the compound inhibits the reaction [KRAS protein mutant form results in increased beta-galactosidase activity], in Embryo, Mammalian, Fibroblasts (PMID 33380422)
- the compound inhibits the reaction [4-(N-methyl-N-nitrosamino)-1-(3-pyridyl)-1-butanone results in increased canonical Wnt signaling pathway involved in stem cell proliferation], in Lung, Cell Line, Tumor (PMID 28321046)
- the compound inhibits the reaction [lead acetate results in increased cell death], in Cell Line, Tumor (PMID 26498409)
- the compound results in decreased cell population proliferation, in Lung, Epithelial Cells, Cell Line, Transformed (PMID 28238931)
- the compound inhibits the reaction [Patulin results in decreased cellular metabolic process], in HEK293 Cells (PMID 33577942)
- the compound results in decreased cellular response to resveratrol, in Human Umbilical Vein Endothelial Cells (PMID 31151226)
- the compound inhibits the reaction [[6-iodo-5-hydroxy-eicosatrienoic acid, delta-lactone results in increased detection of oxidative stress] which results in increased abundance of Reactive Oxygen Species], in Thyroid Epithelial Cells, Cell Line, Tumor, Intracellular Space (PMID 28993239)
- the compound inhibits the reaction [[bisphenol A results in increased detection of oxidative stress] which results in increased abundance of Reactive Oxygen Species], in Colon, Cell Line (PMID 36633214)
- the compound inhibits the reaction [[bisphenol A results in increased DNA catabolic process, endonucleolytic] which results in increased abundance of 8-Hydroxy-2'-Deoxyguanosine], in Colon, Cell Line (PMID 36633214)
- the compound inhibits the reaction [[bisphenol A results in increased DNA catabolic process, endonucleolytic] which results in increased expression of H2AX protein], in Colon, Cell Line (PMID 36633214)
- the compound promotes the reaction [[Hemin results in decreased energy homeostasis] which results in decreased abundance of Adenosine Triphosphate], in HL-60 Cells (PMID 31356851)
- the compound promotes the reaction [N-methyl-4-aminoantipyrine promotes the reaction [Hemin results in decreased energy homeostasis]], in HL-60 Cells (PMID 31356851)
- the compound promotes the reaction [N-methyl-4-aminoantipyrine promotes the reaction [[Hemin results in decreased energy homeostasis] which results in decreased abundance of Adenosine Triphosphate]], in HL-60 Cells (PMID 31356851)
- the compound results in decreased fat cell differentiation, in Bone Marrow, Mesoderm, Stem Cells (PMID 23568779)
- the compound inhibits the reaction [[bisphenol A affects mitotic cell cycle process] which results in increased G2/M transition of mitotic cell cycle], in Colon, Cell Line (PMID 36633214)
- the compound inhibits the reaction [ganoderic acid analog results in decreased glutathione biosynthetic process], in HeLa Cells (PMID 26282491)
- the compound inhibits the reaction [ganoderic acid T analog results in decreased glutathione biosynthetic process], in HeLa Cells (PMID 26282491)
- the compound inhibits the reaction [ganoderic acid T results in decreased glutathione biosynthetic process], in HeLa Cells (PMID 26282491)
- the compound inhibits the reaction [[Paraquat co-treated with Maneb] results in decreased glutathione biosynthetic process], in Dopaminergic Neurons, Cell Line, Tumor (PMID 30797899)
- the compound inhibits the reaction [[Nitrofurantoin affects glutathione metabolic process] which results in increased abundance of Glutathione], in Hep G2 Cells, Intracellular Space (PMID 34021431)
- the compound inhibits the reaction [[Patulin affects glutathione metabolic process] which results in decreased abundance of Glutathione], in HEK293 Cells, Intracellular Space (PMID 33577942)
- the compound inhibits the reaction [[Patulin affects glutathione metabolic process] which results in increased abundance of Glutathione Disulfide], in HEK293 Cells, Intracellular Space (PMID 33577942)
- the compound inhibits the reaction [ganoderic acid analog results in decreased glutathione peroxidase activity], in HeLa Cells (PMID 26282491)
- the compound inhibits the reaction [ganoderic acid T analog results in decreased glutathione peroxidase activity], in HeLa Cells (PMID 26282491)
- the compound inhibits the reaction [ganoderic acid T results in decreased glutathione peroxidase activity], in HeLa Cells (PMID 26282491)
- the compound inhibits the reaction [Patulin results in decreased glutathione peroxidase activity], in HEK293 Cells (PMID 33577942)
- the compound inhibits the reaction [[KRAS protein mutant form affects hydrogen peroxide metabolic process] which results in increased abundance of Hydrogen Peroxide], in Embryo, Mammalian, Fibroblasts (PMID 33380422)
- the compound inhibits the reaction [[Paraquat co-treated with Maneb] results in increased lipid catabolic process], in Dopaminergic Neurons, Cell Line, Tumor (PMID 30797899)
- the compound inhibits the reaction [[cobaltous chloride co-treated with Glucose] results in increased lipid oxidation], in Retina, Endothelial Cells, Cells, Cultured (PMID 25192544)
- the compound inhibits the reaction [[[cobaltous chloride co-treated with Glucose] results in increased lipid oxidation] which results in increased abundance of Malondialdehyde], in Retina, Endothelial Cells, Cells, Cultured (PMID 25192544)
- the compound results in increased mesenchymal cell differentiation involved in bone development, in Bone Marrow, Mesoderm, Stem Cells (PMID 23568779)
- the compound affects mesenchymal stem cell differentiation, in Bone Marrow, Mesoderm, Stem Cells (PMID 23568779)
- the compound inhibits the reaction [mevastatin results in increased NAD(P)H oxidase H2O2-forming activity], in Heart, Fibroblasts, Cells, Cultured (PMID 39431643)
- the compound promotes the reaction [N-methyl-4-aminoantipyrine promotes the reaction [Hemin results in increased negative regulation of cell population proliferation]], in HL-60 Cells (PMID 31356851)
- the compound inhibits the reaction [[Oxygen deficiency affects nitric oxide metabolic process] which results in increased abundance of Nitric Oxide], in Human Umbilical Vein Endothelial Cells (PMID 26906511)
- the compound inhibits the reaction [Hydrogen Peroxide results in increased positive regulation of cell death], in Neural Stem Cells, Cell Line, Tumor, Mitochondria (PMID 30229906)
- the compound inhibits the reaction [Cadmium Chloride results in increased positive regulation of cell population proliferation], in Myeloid Cells, Cell Line, Tumor (PMID 25446860)
- the compound inhibits the reaction [Cadmium Chloride results in increased positive regulation of cell population proliferation], in Keratinocytes, Cell Line, Transformed (PMID 25446860)
- the compound inhibits the reaction [Mercuric Chloride results in increased positive regulation of cell population proliferation], in Myeloid Cells, Cell Line, Tumor (PMID 25446860)
- the compound inhibits the reaction [Mercuric Chloride results in increased positive regulation of cell population proliferation], in Keratinocytes, Cell Line, Transformed (PMID 25446860)
- the compound inhibits the reaction [nickel chloride results in increased positive regulation of cell population proliferation], in Myeloid Cells, Cell Line, Tumor (PMID 25446860)
- the compound inhibits the reaction [nickel chloride results in increased positive regulation of cell population proliferation], in Keratinocytes, Cell Line, Transformed (PMID 25446860)
- the compound inhibits the reaction [sodium arsenite results in increased positive regulation of cell population proliferation], in Myeloid Cells, Cell Line, Tumor (PMID 25446860)
- the compound inhibits the reaction [sodium arsenite results in increased positive regulation of cell population proliferation], in Keratinocytes, Cell Line, Transformed (PMID 25446860)
- the compound results in decreased positive regulation of cell population proliferation, in Hepatocytes, Cell Line (PMID 21566342)
- the compound promotes the reaction [[N-methyl-4-aminoantipyrine results in increased susceptibility to Hemin] which results in increased positive regulation of cytolysis], in HL-60 Cells (PMID 31356851)
- [[[Tretinoin results in increased positive regulation of neutrophil differentiation] which affects the susceptibility to the compound] which results in increased susceptibility to Hemin] which results in increased positive regulation of cytolysis, in HL-60 Cells (PMID 31356851)
- the compound inhibits the reaction [Tetradecanoylphorbol Acetate results in increased positive regulation of ERK1 and ERK2 cascade], in Erythroblasts, Cell Line, Tumor (PMID 20523355)
- the compound inhibits the reaction [Tetradecanoylphorbol Acetate results in increased positive regulation of megakaryocyte differentiation], in Erythroblasts, Cell Line, Tumor (PMID 20523355)
- the compound inhibits the reaction [Cadmium Chloride results in increased positive regulation of NAD(P)H oxidase activity], in Myeloid Cells, Cell Line, Tumor (PMID 25446860)
- the compound inhibits the reaction [Cadmium Chloride results in increased positive regulation of NAD(P)H oxidase activity], in Keratinocytes, Cell Line, Transformed (PMID 25446860)
- the compound inhibits the reaction [[cobaltous chloride co-treated with Glucose] results in increased positive regulation of NAD(P)H oxidase activity], in Retina, Endothelial Cells, Cells, Cultured (PMID 25192544)
- the compound inhibits the reaction [Mercuric Chloride results in increased positive regulation of NAD(P)H oxidase activity], in Myeloid Cells, Cell Line, Tumor (PMID 25446860)
- the compound inhibits the reaction [Mercuric Chloride results in increased positive regulation of NAD(P)H oxidase activity], in Keratinocytes, Cell Line, Transformed (PMID 25446860)
- the compound inhibits the reaction [nickel chloride results in increased positive regulation of NAD(P)H oxidase activity], in Myeloid Cells, Cell Line, Tumor (PMID 25446860)
- the compound inhibits the reaction [nickel chloride results in increased positive regulation of NAD(P)H oxidase activity], in Keratinocytes, Cell Line, Transformed (PMID 25446860)
- the compound inhibits the reaction [sodium arsenite results in increased positive regulation of NAD(P)H oxidase activity], in Myeloid Cells, Cell Line, Tumor (PMID 25446860)
- the compound inhibits the reaction [sodium arsenite results in increased positive regulation of NAD(P)H oxidase activity], in Keratinocytes, Cell Line, Transformed (PMID 25446860)
- the compound inhibits the reaction [tetrabromobisphenol A results in increased positive regulation of NAD(P)H oxidase activity], in MCF-7 Cells (PMID 30766661)
- [Tretinoin results in increased positive regulation of neutrophil differentiation] which affects the susceptibility to the compound, in HL-60 Cells (PMID 31356851)
- [[Tretinoin results in increased positive regulation of neutrophil differentiation] which affects the susceptibility to the compound] which results in increased susceptibility to Hemin, in HL-60 Cells (PMID 31356851)
- the compound inhibits the reaction [IL1B protein results in increased positive regulation of NF-kappaB transcription factor activity], in Stomach, Cell Line, Tumor (PMID 27393034)
- the compound inhibits the reaction [4-cresol sulfate results in increased positive regulation of reactive oxygen species biosynthetic process], in Kidney Tubules, Proximal, Cell Line (PMID 23325087)
- the compound inhibits the reaction [[4-cresol sulfate results in increased positive regulation of reactive oxygen species biosynthetic process] which results in increased abundance of Hydrogen Peroxide], in Kidney Tubules, Proximal, Cell Line (PMID 23325087)
- the compound inhibits the reaction [4-(N-methyl-N-nitrosamino)-1-(3-pyridyl)-1-butanone results in increased positive regulation of reactive oxygen species biosynthetic process], in Lung, Cell Line, Tumor (PMID 28321046)
- the compound inhibits the reaction [[cobaltous chloride co-treated with Glucose] results in increased positive regulation of reactive oxygen species biosynthetic process], in Retina, Endothelial Cells, Cells, Cultured (PMID 25192544)
- the compound inhibits the reaction [N-Formylmethionine Leucyl-Phenylalanine results in increased positive regulation of reactive oxygen species biosynthetic process], in Neutrophils (PMID 17109845)
- the compound inhibits the reaction [Particulate Matter results in increased positive regulation of reactive oxygen species biosynthetic process], in Alveolar Epithelial Cells, Cell Line, Tumor (PMID 28724416)
- the compound inhibits the reaction [tetrabromobisphenol A results in increased positive regulation of reactive oxygen species biosynthetic process], in MCF-7 Cells (PMID 30766661)
- the compound inhibits the reaction [Tetradecanoylphorbol Acetate results in increased positive regulation of reactive oxygen species biosynthetic process], in Neutrophils (PMID 17109845)
- the compound inhibits the reaction [Tetradecanoylphorbol Acetate results in increased positive regulation of reactive oxygen species biosynthetic process], in Erythroblasts, Cell Line, Tumor (PMID 20523355)
- the compound inhibits the reaction [TNF protein results in increased positive regulation of reactive oxygen species biosynthetic process], in Arteries, Muscle, Smooth, Vascular, Cells, Cultured (PMID 16632126)
- the compound inhibits the reaction [4-(N-methyl-N-nitrosamino)-1-(3-pyridyl)-1-butanone results in increased positive regulation of stem cell proliferation], in Lung, Cell Line, Tumor (PMID 28321046)
- the compound inhibits the reaction [Tetradecanoylphorbol Acetate results in increased positive regulation of superoxide anion generation], in Blood, Neutrophils, Cells, Cultured (PMID 12388057)
- the compound results in decreased positive regulation of superoxide anion generation, in Neutrophils, Cells, Cultured (PMID 21457779)
- the compound inhibits the reaction [2,3',4,4',5-pentachlorobiphenyl results in increased reactive oxygen species biosynthetic process], in Liver, Cell Line, Tumor (PMID 31251971)
- the compound inhibits the reaction [Cadmium results in increased reactive oxygen species biosynthetic process], in Urinary Bladder, Epithelial Cells, Cell Line, Tumor (PMID 26514923)
- the compound inhibits the reaction [ganoderic acid analog results in increased reactive oxygen species biosynthetic process], in HeLa Cells (PMID 26282491)
- the compound inhibits the reaction [ganoderic acid T results in increased reactive oxygen species biosynthetic process], in HeLa Cells (PMID 26282491)
- the compound inhibits the reaction [lead acetate results in increased reactive oxygen species biosynthetic process], in Cell Line, Tumor (PMID 26498409)
- the compound inhibits the reaction [p-tert-butyl catechol results in increased reactive oxygen species biosynthetic process], in Blood Platelets (PMID 30461186)
- the compound inhibits the reaction [[Tetradecanoylphorbol Acetate co-treated with Ionomycin] results in increased reactive oxygen species biosynthetic process], in Liver, Cell Line, Tumor (PMID 27989599)
- the compound inhibits the reaction [Tetradecanoylphorbol Acetate results in increased reactive oxygen species biosynthetic process], in Endothelial Cells (PMID 10865939)
- the compound promotes the reaction [MitoTEMPO inhibits the reaction [p-tert-butyl catechol results in increased reactive oxygen species biosynthetic process]], in Blood Platelets (PMID 30461186)
- MitoTEMPO promotes the reaction [the compound inhibits the reaction [p-tert-butyl catechol results in increased reactive oxygen species biosynthetic process]], in Blood Platelets (PMID 30461186)
- [the compound co-treated with MitoTEMPO] inhibits the reaction [[bisphenol AF affects reactive oxygen species metabolic process] which results in increased abundance of Reactive Oxygen Species], in Blood Platelets (PMID 33662508)
- the compound inhibits the reaction [[Aflatoxin B1 affects reactive oxygen species metabolic process] which results in increased abundance of Reactive Oxygen Species], in Hepatocytes, Cell Line, Transformed (PMID 34396909)
- the compound inhibits the reaction [[arsenite affects reactive oxygen species metabolic process] which results in increased abundance of Reactive Oxygen Species], in U937 Cells (PMID 37659621)
- the compound inhibits the reaction [[bisphenol AF affects reactive oxygen species metabolic process] which results in increased abundance of Reactive Oxygen Species], in Blood Platelets (PMID 33662508)
- the compound inhibits the reaction [ganoderic acid T analog results in increased reactive oxygen species metabolic process], in HeLa Cells (PMID 26282491)
- the compound inhibits the reaction [[Graphite analog co-treated with Tetradecanoylphorbol Acetate] results in increased reactive oxygen species metabolic process], in Monocytes, Cell Line (PMID 25446327)
- the compound inhibits the reaction [Hydrogen Peroxide results in increased reactive oxygen species metabolic process], in MCF-7 Cells (PMID 26006730)
- the compound inhibits the reaction [[mevastatin results in increased reactive oxygen species metabolic process] which results in increased abundance of Reactive Oxygen Species], in Heart, Fibroblasts, Cells, Cultured (PMID 39431643)
- the compound inhibits the reaction [[Nicotine affects reactive oxygen species metabolic process] which results in increased abundance of Reactive Oxygen Species], in Stomach, Cell Line, Tumor (PMID 34890707)
- the compound inhibits the reaction [[Oxygen deficiency affects reactive oxygen species metabolic process] which results in increased abundance of Reactive Oxygen Species], in Human Umbilical Vein Endothelial Cells, Intracellular Space (PMID 26906511)
- the compound inhibits the reaction [Oxygen deficiency results in increased reactive oxygen species metabolic process], in Skin, Cell Line, Tumor (PMID 23144690)
- the compound inhibits the reaction [[Patulin affects reactive oxygen species metabolic process] which results in increased abundance of Reactive Oxygen Species], in HEK293 Cells, Intracellular Space (PMID 33577942)
- the compound inhibits the reaction [sodium arsenite results in increased reactive oxygen species metabolic process], in Liver, Cell Line, Transformed (PMID 24188932)
- the compound results in decreased reactive oxygen species metabolic process, in MCF-7 Cells (PMID 26006730)
- the compound inhibits the reaction [Resveratrol affects regulation of cell population proliferation], in Human Umbilical Vein Endothelial Cells (PMID 31151226)
- the compound promotes the reaction [Rotenone affects regulation of membrane potential], in Jurkat Cells (PMID 19442964)
- the compound inhibits the reaction [ganoderic acid analog results in increased regulation of mitochondrial membrane potential], in HeLa Cells (PMID 26282491)
- the compound inhibits the reaction [ganoderic acid T affects regulation of mitochondrial membrane potential], in HeLa Cells (PMID 26282491)
- the compound inhibits the reaction [ganoderic acid T analog results in increased regulation of mitochondrial membrane potential], in HeLa Cells (PMID 26282491)
- the compound inhibits the reaction [Patulin affects regulation of mitochondrial membrane potential], in HEK293 Cells (PMID 33577942)
- the compound inhibits the reaction [Homocysteine results in increased response to oxidative stress], in Umbilical Veins, Endothelial Cells (PMID 19767766)
- the compound inhibits the reaction [Ursodeoxycholic Acid results in increased response to oxidative stress], in Stomach, Cell Line, Tumor (PMID 21362627)
- the compound inhibits the reaction [[Paraquat co-treated with Maneb] results in increased superoxide anion generation], in Dopaminergic Neurons, Cell Line, Tumor (PMID 30797899)
- the compound inhibits the reaction [ganoderic acid analog results in decreased superoxide dismutase activity], in HeLa Cells (PMID 26282491)
- the compound inhibits the reaction [ganoderic acid T analog results in decreased superoxide dismutase activity], in HeLa Cells (PMID 26282491)
- the compound inhibits the reaction [ganoderic acid T results in decreased superoxide dismutase activity], in HeLa Cells (PMID 26282491)
- the compound inhibits the reaction [Patulin results in decreased superoxide dismutase activity], in HEK293 Cells (PMID 33577942)

Compound: diphenyleneiodonium (MeSH C007517)
